Text mining of the figure suggests these Homo sapiens genes: NFKB1, MAPK12, PTK2, MAPK11, SRC, MAPK13, MAPK14

Caption: Upon interacting with the ECM (fibronectin), MDA-9/syntenin physically interacts with c-Src in a highly cooperative manner, with the PDZ2 being the dominant motif then interacting with PDZ1 resulting in the assembly of MDA-9/syntenin into a multimeric complexes and consequently a more stable functional unit. These interactions also involve binding of the NH2 terminus of MDA-9/syntenin within the COOH-terminal two thirds of the molecule and enables "head to tail" association (). MDA-9/syntenin interactions with c-Src assemble c-Src/FAK signaling complexes at high density at the plasma membrane and leads to activation of the p38 MAPK/NF-κB pathway that regulates expression of genes involved in cell motility and invasion and thus plays a decisive role in MDA-9/syntenin-mediated tumor progression and metastasis.
Paper: Src kinase activation is mandatory for MDA-9/syntenin-mediated activation of Nuclear Factor-κB. H. Boukerche, et al. Oncogene. 2010 May 27;29(21):3054-3066. PMC2878370, Fig. 8
Pathway figure: Src kinase activation is mandatory for MDA-9/syntenin-mediated activation of Nuclear FactorKB
